RHEA:75303: Lyases; Carbon-nitrogen lyases; Other carbon-nitrogen lyases

Enzyme classification: EC 4.3.99.7, Lyases; Carbon-nitrogen lyases; Other carbon-nitrogen lyases
Equation: NAD(+) = 3'cADPR + nicotinamide + H(+)
Left side:
- NAD(+) [NAD(1−)]: CHEBI:57540; formula C21H26N7O14P2, charge -1; SMILES NC(=O)c1ccc[n+]([C@@H]2O[C@H](COP(=O)([O-])OP(=O)([O-])OC[C@H]3O[C@@H](n4cnc5c(N)ncnc54)[C@H](O)[C@@H]3O)[C@@H](O)[C@H]2O)c1
Right side:
- 3'cADPR [1''-3' glycocyclic ADP-β-D-ribose(2−)]: CHEBI:194249; formula C15H19N5O13P2, charge -2; SMILES Nc1ncnc2c1ncn2[C@@H]1O[C@@H]2COP(=O)([O-])OP(=O)([O-])OC[C@H]3O[C@@H](O[C@H]2[C@H]1O)[C@H](O)[C@@H]3O
- nicotinamide: CHEBI:17154; formula C6H6N2O, charge 0; SMILES NC(=O)c1cccnc1
- H(+) [hydron]: CHEBI:15378; formula H, charge 1; SMILES [H+]
Reaction SMILES (left to right): NC(=O)C1=CC=C[N+]([C@@H]2O[C@H](COP(=O)([O-])OP(=O)([O-])OC[C@H]3O[C@@H](N4C=NC5=C4N=CN=C5N)[C@H](O)[C@@H]3O)[C@@H](O)[C@H]2O)=C1>>NC1=NC=NC2=C1N=CN2[C@@H]1O[C@@H]2COP(=O)([O-])OP(=O)([O-])OC[C@H]3O[C@@H](O[C@H]2[C@H]1O)[C@H](O)[C@@H]3O.NC(=O)C1=CC=CN=C1.[H+]
Status: approved, chemically balanced.

Enzymes curated in Swiss-Prot (3 proteins, 3 organisms):
- Aquimarina amphilecti: SAMN04487910_4078, 3' cyclic ADP-D-ribose synthase AaTIR (A0A1H7VGH3; physiological direction left-to-right; experimental; PMID:36048923)
- Pseudomonas syringae pv. tomato (strain ATCC BAA-871 / DC3000): hopAM1-1, 3' cyclic ADP-D-ribose synthase HopAM1 (Q877R9; physiological direction left-to-right; experimental; PMID:34657283, PMID:36048923)
- Bacillus cereus (strain MSX-D12): thsB', Probable 3' cyclic ADP-D-ribose synthase ThsB' (J8CSK2; curator inference; PMID:36174646)

Literature: PMID:36174646, PMID:36048923, PMID:34657283
